# N1y-N2y:*-C1a:C1x+C1x+C1y-C1x+C1x+C1y
KEGG reaction class RC01197 (atom-type changes at the reaction centre, the different atoms and the matched atoms)

[Substrate-product pairs]
(S)-cis-N-Methylcanadine / (S)-Canadine
Stylopine / (S)-cis-N-Methylstylopine
(S)-cis-N-Methyl-7,8,13,14-tetrahydroprotoberberine / (S)-Tetrahydroprotoberberine

[Reactions]
Stylopine + S-Adenosyl-L-methionine <=> (S)-cis-N-Methylstylopine + S-Adenosyl-L-homocysteine (R04691)
S-Adenosyl-L-methionine + (S)-Tetrahydroprotoberberine <=> S-Adenosyl-L-homocysteine + (S)-cis-N-Methyl-7,8,13,14-tetrahydroprotoberberine (R04716)
S-Adenosyl-L-methionine + (S)-Canadine <=> S-Adenosyl-L-homocysteine + (S)-cis-N-Methylcanadine (R08789)

[Pathways]
Isoquinoline alkaloid biosynthesis (rn00950)
Metabolic pathways (rn01100)
Biosynthesis of secondary metabolites (rn01110)

[Orthologs]
(S)-tetrahydroprotoberberine N-methyltransferase [EC:2.1.1.122] (K13396)
